Organism: Homo sapiens

Receptors in cell-cell communication lists:
FPR2 (N-formyl peptide receptor 2): listed by Baccin 2019 (via LIANA)

Ligand: APP+BACE1+PSEN1